The Insulin Secretion-regulating Lipid Transporter TMEM24 (TMEM24) Family (TC 8.A.78)
============================================================

Transporter Classification Database family. Class 8: Accessory Factors Involved in Transport; subclass 8.A: Auxiliary transport proteins. Superfamily: Synaptotagmin Domain-containing (SynapD) Superfamily.

Insulin is secreted by pancreatic β cells in response to glucose stimulation. Its release is controlled by the interplay of calcium and phosphoinositide signaling pathways. A rapid release phase, in which insulin containing granules that are already docked and primed at the plasma membrane (PM) undergo exocytosis, is followed by slow release. In this second phase, granules are docked and primed and then released in a series of bursts, each triggered by a spike in cytosolic Ca2+

TMEM24 is an endoplasmic reticulum (ER) protein that concentrates at ER-PM contact sites, where it tethers the two bilayers (Lees et al. 2017). TMEM24 binding “in trans” to the PM is negatively regulated by phosphorylation in response to elevation of cytosolic Ca2+, so that TMEM24 transiently dissociates from the PM as Ca2+ concentration spikes and then reassociates with this membrane upon dephosphorylation. TMEM24 contains a lipid transport module of the synaptotagmin-like, mitochondrial and lipid-binding protein (SMP) family (TC# 9.A.57), which binds glycerolipids with a preference for phosphatidylinositol (PI). Thus, TMEM24 helps deliver PI, which is synthesized in the ER, to the PM, where it is converted to phosphatidylinositol-4,5-bisphosphate [PI(4,5)P2] to replenish pools of this lipid hydrolyzed during glucose-stimulated signaling. Supporting a key role of TMEM24 in the coordination of Ca2+ and phosphoinositide signaling, the lipid transport function of TMEM24 is essential for sustaining the intracellular Ca2+ oscillations that trigger bursts of insulin granule release and hence insulin secretion. PI(4,5)P2 is required for Ca2+-dependent exocytosis. It also controls the activity of PM ion channels that regulate cytosolic Ca2+ levels and is the precursor of IP3, which also helps to modulate cytosolic Ca2+ by triggering Ca2+ release from the ER. Thus, in insulin-secreting cells, TMEM24 participates in coordinating Ca2+ and phosphoinositide signaling pathways to cause pulsatile insulin secretion (Lees et al. 2017).

These findings implicate ER-PM contact sites and TMEM24 in the direct regulation of PM phosphoinositide pools, offering insight into the mechanisms of cellular phosphoinositide dynamics. More specifically, they elaborate the mechanisms underlying insulin secretion, which is impaired in patients with type II diabetes.